Drug group: Samarium (153Sm) lexidronam
KEGG drug group DG01196

Members
D08504  Samarium Sm 153 lexidronam (USP); Samarium (153Sm) lexidronam (INN)
D05795  Samarium Sm 153 lexidronam pentasodium (USAN); Samarium (153Sm) lexidronam sodium (JAN)

Comment
ATC code: V10BX02
